Microcystins
Mus musculus, Comparative Toxicogenomics Database, MeSH D052998

Interactions in context:
- SLCO1B2 protein results in increased uptake of Microcystins (PMID 20472527)
